An enzyme

[Reactions in KEGG]
  S-Adenosyl-L-methionine + 5-Hydroxybenzimidazole <=> S-Adenosyl-L-homocysteine + 5-Methoxybenzimidazole (R12854)
  S-Adenosyl-L-methionine + 5-Hydroxybenzimidazole ribotide <=> S-Adenosyl-L-homocysteine + 5-Methoxybenzimidazole ribotide (R13615)

Name of this enzyme: 5-hydroxybenzimidazole ribotide O-methyltransferase
EC 2.1.1.405
Also called: bzaC (gene name)

[Orthologs]
  5-hydroxybenzimidazole ribotide O-methyltransferase (bzaC, K25497)
